Molecular Mechanism of Ferroptosis in Orthopedic Diseases
Molecular Mechanism of Ferroptosis in Orthopedic Diseases. Lu Gao, et al. Cells. 2022 Oct;11(19):2979. PMC9563396, F5

Molecular pathways in the regulation of osteosarcoma by ferroptosis. The anticancer drug cisplatin-induced ferroptosis by reducing STAT3 levels and increased the sensitivity of OS cells to cisplatin by inhibiting STAT3, while Bavachin also triggered OS cell ferroptosis and prevented OS cell spread by inhibiting STAT3 expression. PEITC and EF24 activated MAPK and HMOX1 signaling pathways, respectively, which can increase the lipid peroxidation level, intracellular iron concentration, and ROS level of human OS cells, thus inducing ferroptosis. TPZ induced ferroptosis in OS cells by inhibiting the expression of SLC7A11 in the classical ferroptosis signaling pathway.

Text mining of the figure suggests these Homo sapiens genes: STAT3, SLC7A11, GPX4
Text mining of the figure suggests these Mus musculus genes: Stat3, Slc7a11, Gpx4, Os
